MNXR165975: rubber cis-polyprenylcistransferase

Reaction: (cis-prenyl)(n)-diphosphate + isopentenyl diphosphate = (cis-prenyl)(n+1)-diphosphate + diphosphate
Not balanced or not checked.
Compounds:
- (cis-prenyl)(n)-diphosphate (MNXM1088775; rheaP:10564)
- isopentenyl diphosphate (MNXM83; chebi:128769), C5H9O7P2, charge -3, SMILES C=C(C)CCOP(=O)([O-])OP(=O)([O-])[O-]
- (cis-prenyl)(n+1)-diphosphate (MNXM1088906; rheaP:14484)
- diphosphate (MNXM11; chebi:33019), HO7P2, charge -3, SMILES [H]OP(=O)([O-])OP(=O)([O-])[O-]
EC numbers: 2.5.1.20 (rubber cis-polyprenylcistransferase)

The same reaction in each source database:
- Rhea 18801: (cis-prenyl)(n)-diphosphate + isopentenyl diphosphate = (cis-prenyl)(n+1)-diphosphate + diphosphate
